CENPM: pathway-derived functional interactions
Reactome functional interaction network. Organism: Homo sapiens.

- CENPM is acted on by [catalysis, same complex, shared input] PLK1.
- CENPM is acted on by [catalysis] CCNB1, CCNB2, CDK1, ESPL1.
- CENPM is functionally linked, without direction, to [same complex, same reaction, shared input] CDC42, DIAPH2.
- CENPM is functionally linked, without direction, to [same complex, shared input] AHCTF1, AURKB, B9D2, BIRC5, BUB1, BUB1B, BUB3, CDC20, CDCA5, CDCA8, CENPA, CENPC, CENPE, CENPF, CENPH, CENPI, CENPK, CENPL, CENPN, CENPO, CENPP, CENPQ, CENPS, CENPT, CENPU, CKAP5, CLASP1, CLASP2, CLIP1, DSN1, DYNC1H1, DYNC1I1, DYNC1I2, DYNC1LI1, DYNC1LI2, DYNLL1, DYNLL2, EML4, ERCC6L, H4C1, HJURP, INCENP, ITGB3BP, KIF18A, KIF2A, KIF2B, KIF2C, KNL1, KNTC1, MAD1L1, MAD2L1, MAPRE1, MIS12, MIS18A, MIS18BP1, NDC80, NDE1, NDEL1, NPM1, NSL1, NUDC, NUF2, NUP107, NUP133, NUP160, NUP37, NUP43, NUP85, NUP98, OIP5, PAFAH1B1, PDS5A, PDS5B, PMF1, PPP1CC, RAD21, RANBP2, RANGAP1, RBBP4, RBBP7, RCC2, RPS27, RSF1, RUVBL1, SEC13, SEH1L, SGO1, SGO2, SKA1, SKA2, SMARCA5, SMC1A, SMC3, SPC24, SPC25, SPDL1, STAG1, STAG2, TAOK1, WAPL, XPO1, ZW10, ZWILCH, ZWINT.
- CENPM is functionally linked, without direction, to [same complex] CENPW, CENPX.